Vincristine Drug Metabolism Action Pathway (SMP0142991, PW144659)

Organism: Homo sapiens
Category: Drug Action

Compounds and other labels in the diagram
Vincristine